CDC7-ASK (cell division cycle (CDC) ASK kinase complex)
Signalling relations curated in SPIKE. Organism: Homo sapiens.
crucial for cell proliferation

- Complex with members: CCDC7, DBF4